# 4-Aminocatechol + H2O <=> Benzene-1,2,4-triol + Ammonia
KEGG reaction R09285

[Equation]
4-Aminocatechol + H2O <=> Benzene-1,2,4-triol + Ammonia

[Compounds]
  H2O (C00001, H2O)
  Ammonia (C00014, NH3)
  Benzene-1,2,4-triol (C02814, C6H6O3)
  4-Aminocatechol (C18351, C6H7NO2)

[Substrate-product pairs]
  Benzene-1,2,4-triol / 4-Aminocatechol (RC01393)

[Pathways]
  Aminobenzoate degradation (map00627)
  Microbial metabolism in diverse environments (map01120)

[Comment]
  three-step reaction
